Drug: Trimetoquinol hydrochloride
KEGG drug D01978
Also called: Tretoquinol; Inolin (TN)

Properties
  Formula: C19H23NO5. HCl
  Exact mass: 381.1343
  Mol weight: 381.85

Efficacy
  Bronchodilator, beta2-Adrenergic receptor agonist

Targets
  ADRB2

Pathways of the targets
  Calcium signaling pathway (hsa04020)
  cAMP signaling pathway (hsa04024)
  Neuroactive ligand-receptor interaction (hsa04080)

Interactions
  Drug interaction

Class
  Cardiovascular agent
  DG01456  Adrenergic receptor agonist
  DG01455  beta-Adrenergic receptor agonist
  DG01452  beta2-Adrenergic receptor agonist

Classification
  Anatomical Therapeutic Chemical (ATC) classification > R RESPIRATORY SYSTEM > R03 DRUGS FOR OBSTRUCTIVE AIRWAY DISEASES > R03A ADRENERGICS, INHALANTS > R03AC Selective beta-2-adrenoreceptor agonists > R03AC09 Tretoquinol
  Anatomical Therapeutic Chemical (ATC) classification > R RESPIRATORY SYSTEM > R03 DRUGS FOR OBSTRUCTIVE AIRWAY DISEASES > R03C ADRENERGICS FOR SYSTEMIC USE > R03CC Selective beta-2-adrenoreceptor agonists > R03CC09 Tretoquinol
  Classification of Japanese OTC drugs > Agents for respiratory organs > 26 Antitussives and expectorants
  Risk category of Japanese OTC drugs > Second-class OTC drugs > Inorganic and organic chemicals > Trimetoquinol
  Drug groups > Cardiovascular agent > DG01456  Adrenergic receptor agonist > DG01455  beta-Adrenergic receptor agonist > DG01452  beta2-Adrenergic receptor agonist > DG01049  Tretoquinol
  Target-based classification of drugs > G Protein-coupled receptors > Rhodopsin family > Adrenaline > ADRB2

Comment
  ATC code: R03AC09 R03CC09
  Chemical structure group: DG01049
  Product (DG01049): D05037<JP>

Cross-references
  CAS: 18559-59-6
  PubChem: 7849040
  LigandBox: D01978
  NIKKAJI: J231.142I
